Diethylnitrosamine
Macaca mulatta, Comparative Toxicogenomics Database, MeSH D004052

Diethylnitrosamine results in increased expression of protein:
- CTNNB1, GLUL (PMID 18978308)
